A human signalling or metabolic network element (an asterisk marks a variant)

Definition:
S -| JNK

Steps:
Step 1: S inhibits JNK (MAPK8, MAPK9, MAPK10).

Perturbants:
  K23128 (S)  S; HBV large envelope protein

Genes:
  MAPK8; mitogen-activated protein kinase 8 (GeneID 5599)
  MAPK9; mitogen-activated protein kinase 9 (GeneID 5601)
  MAPK10; mitogen-activated protein kinase 10 (GeneID 5602)

The network described above: HBV HBs to TLR2/4-MAPK signaling pathway
KEGG network element N00551, Homo sapiens
Type: Pathogen

Network maps:
  TLR signaling (nt06517)
  Hepatocellular carcinoma (nt06263)
  Hepatitis B virus (HBV) (nt06162)

Pathways:
  Hepatitis B (hsa05161)

Diseases:
  Hepatocellular carcinoma (H00048)

References:
  Bagheri V et al. Can Toll-Like Receptor (TLR) 2 be considered as a new target for immunotherapy against hepatitis B infection? Hum Immunol 75:549-54 (2014) doi:10.1016/j.humimm.2014.02.018
  Wang S et al. Hepatitis B virus surface antigen selectively inhibits TLR2 ligand-induced IL-12 production in monocytes/macrophages by interfering with JNK activation. J Immunol 190:5142-51 (2013) doi:10.4049/jimmunol.1201625
  Zhang E and Lu M. Toll-like receptor (TLR)-mediated innate immune responses in the control of hepatitis B virus (HBV) infection. Med Microbiol Immunol 204:11-20 (2015) doi:10.1007/s00430-014-0370-1
  Nosratabadi R et al. Innate immunity related pathogen recognition receptors and chronic hepatitis B infection. Mol Immunol 90:64-73 (2017) doi:10.1016/j.molimm.2017.07.002
